A drug

[Properties]
* Formula: C15H12O3
* Exact mass: 240.0786
* Mol weight: 240.25

[Efficacy]
* Antineoplastic

[Targets]
* TOP2
* SRD5A1
* SRD5A2
* SRD5A3

[Pathways of the targets]
* Steroid hormone biosynthesis (hsa00140)

[Class]
* Antineoplastic
* DG01529  Topoisomerase inhibitor
* DG01527  Topoisomerase II inhibitor

Name of this drug: Idronoxil (USAN/INN)
KEGG drug D04498

[Classification]
* Drug groups > Antineoplastic > DG01529  Topoisomerase inhibitor > DG01527  Topoisomerase II inhibitor
* Target-based classification of drugs > Enzymes > Oxidoreductases (EC1) > Dehydrogenases > SRD5A1
* Target-based classification of drugs > Enzymes > Oxidoreductases (EC1) > Dehydrogenases > SRD5A2
* Target-based classification of drugs > Enzymes > Oxidoreductases (EC1) > Dehydrogenases > SRD5A3
* Target-based classification of drugs > Enzymes > Isomerases (EC5) > DNA topoisomerase > TOP2

[Cross-references]
* CAS: 81267-65-4
* PubChem: 47206346
* LigandBox: D04498
